# BLOC-1 complex (biogenesis of lysosome-related organelles complex 1)

Organism: Homo sapiens

## Subunits
Biogenesis of lysosome-related organelles complex 1 subunit 1 (BLOC1S1, UniProt P78537). Component of the BLOC-1 complex, a complex that is required for normal biogenesis of lysosome-related organelles (LRO), such as platelet dense granules and melanosomes. In concert with the AP-3 complex, the BLOC-1 complex is required to target membrane protein cargos into vesicles assembled at cell bodies for delivery into neurites and nerve terminals. The BLOC-1 complex, in association with SNARE proteins, is also proposed to be involved in neurite extension. May negatively regulate aerobic respiration through mitochondrial protein lysine-acetylation. May counteract the action of the deacetylase SIRT3 by acetylating and regulating proteins of the mitochondrial respiratory chain including ATP5A1 and NDUFA9.
Biogenesis of lysosome-related organelles complex 1 subunit 2 (BLOC1S2, UniProt Q6QNY1). Component of the BLOC-1 complex, a complex that is required for normal biogenesis of lysosome-related organelles (LRO), such as platelet dense granules and melanosomes. In concert with the AP-3 complex, the BLOC-1 complex is required to target membrane protein cargos into vesicles assembled at cell bodies for delivery into neurites and nerve terminals. The BLOC-1 complex, in association with SNARE proteins, is also proposed to be involved in neurite extension. Plays a role in intracellular vesicle trafficking. May play a role in cell proliferation.
Biogenesis of lysosome-related organelles complex 1 subunit 3 (BLOC1S3, UniProt Q6QNY0). Component of the BLOC-1 complex, a complex that is required for normal biogenesis of lysosome-related organelles (LRO), such as platelet dense granules and melanosomes. In concert with the AP-3 complex, the BLOC-1 complex is required to target membrane protein cargos into vesicles assembled at cell bodies for delivery into neurites and nerve terminals. The BLOC-1 complex, in association with SNARE proteins, is also proposed to be involved in neurite extension. Plays a role in intracellular vesicle trafficking.
Biogenesis of lysosome-related organelles complex 1 subunit 4 (BLOC1S4, UniProt Q9NUP1). Component of the BLOC-1 complex, a complex that is required for normal biogenesis of lysosome-related organelles (LRO), such as platelet dense granules and melanosomes. In concert with the AP-3 complex, the BLOC-1 complex is required to target membrane protein cargos into vesicles assembled at cell bodies for delivery into neurites and nerve terminals. The BLOC-1 complex, in association with SNARE proteins, is also proposed to be involved in neurite extension. Plays a role in intracellular vesicle trafficking.
Dysbindin (DTNBP1, UniProt Q96EV8). Component of the BLOC-1 complex, a complex that is required for normal biogenesis of lysosome-related organelles (LRO), such as platelet dense granules and melanosomes. In concert with the AP-3 complex, the BLOC-1 complex is required to target membrane protein cargos into vesicles assembled at cell bodies for delivery into neurites and nerve terminals. The BLOC-1 complex, in association with SNARE proteins, is also proposed to be involved in neurite extension. Associates with the BLOC-2 complex to facilitate the transport of TYRP1 independent of AP-3 function. Plays a role in synaptic vesicle trafficking and in neurotransmitter release. Plays a role in the regulation of cell surface exposure of DRD2. May play a role in actin cytoskeleton reorganization and neurite outgrowth. May modulate MAPK8 phosphorylation. Appears to promote neuronal transmission and viability through regulating the expression of SNAP25 and SYN1, modulating PI3-kinase-Akt signaling and influencing glutamatergic release. Regulates the expression of SYN1 through binding to its promoter. Modulates prefrontal cortical activity via the dopamine/D2 pathway.
Biogenesis of lysosome-related organelles complex 1 subunit 5 (BLOC1S5, UniProt Q8TDH9). Component of the BLOC-1 complex, a complex that is required for normal biogenesis of lysosome-related organelles (LRO), such as platelet dense granules and melanosomes. In concert with the AP-3 complex, the BLOC-1 complex is required to target membrane protein cargos into vesicles assembled at cell bodies for delivery into neurites and nerve terminals. The BLOC-1 complex, in association with SNARE proteins, is also proposed to be involved in neurite extension. Plays a role in intracellular vesicle trafficking.
Biogenesis of lysosome-related organelles complex 1 subunit 6 (BLOC1S6, UniProt Q9UL45). Component of the BLOC-1 complex, a complex that is required for normal biogenesis of lysosome-related organelles (LRO), such as platelet dense granules and melanosomes. In concert with the AP-3 complex, the BLOC-1 complex is required to target membrane protein cargos into vesicles assembled at cell bodies for delivery into neurites and nerve terminals. The BLOC-1 complex, in association with SNARE proteins, is also proposed to be involved in neurite extension. May play a role in intracellular vesicle trafficking, particularly in the vesicle-docking and fusion process.
SNARE-associated protein Snapin (SNAPIN, UniProt O95295). May modulate a step between vesicle priming, fusion and calcium-dependent neurotransmitter release by potentiating the interaction of synaptotagmins with the SNAREs and the plasma- membrane-associated protein SNAP25. Its phosphorylation state influences exocytotic protein interactions and may regulate synaptic vesicle exocytosis. May also have a role in the mechanisms of SNARE-mediated membrane fusion in non-neuronal cells